Pyrazofurin
KEGG compound C22195
Also called: Pirazofurin

[Properties]
* Formula: C9H13N3O6
* Exact mass: 259.0804
* Mol weight: 259.22

[Classification]
* Glycosides > C-glycosides

[Comment]
* Same as: D05658

[Cross-references]
* PubChem: 405226386
